Peptidoglycan biosynthesis in Nitratidesulfovibrio vulgaris (strain DSM 19637 / Miyazaki F) (Desulfovibrio vulgaris)

Class: Cell wall biogenesis

Member: UDP-N-acetylglucosamine 1-carboxyvinyltransferase, gene murA (DvMF_2451), UniProt B8DMV2, EC 2.5.1.7
  phosphoenolpyruvate + UDP-N-acetyl-alpha-D-glucosamine = UDP-N-acetyl-3-O-(1-carboxyvinyl)-alpha-D-glucosamine + phosphate [RHEA:18681]
  Location: Cytoplasm
  Evidence for the pathway: by sequence model
Member: UDP-N-acetylmuramoylalanine--D-glutamate ligase, gene murD (DvMF_0958), UniProt B8DP81, EC 6.3.2.9
  UDP-N-acetyl-alpha-D-muramoyl-L-alanine + D-glutamate + ATP = UDP-N-acetyl-alpha-D-muramoyl-L-alanyl-D-glutamate + ADP + phosphate + H(+) [RHEA:16429]
  Location: Cytoplasm
  Function: Cell wall formation. Catalyzes the addition of glutamate to the nucleotide precursor UDP-N-acetylmuramoyl-L-alanine (UMA).
  Evidence for the pathway: by sequence model
Member: UDP-N-acetylglucosamine--N-acetylmuramyl-(pentapeptide) pyrophosphoryl-undecaprenol N-acetylglucosamine transferase, gene murG (DvMF_0956), UniProt B8DP79, EC 2.4.1.227
  di-trans,octa-cis-undecaprenyl diphospho-N-acetyl-alpha-D-muramoyl-L-alanyl-D-glutamyl-meso-2,6-diaminopimeloyl-D-alanyl-D-alanine + UDP-N-acetyl-alpha-D-glucosamine = di-trans,octa-cis-undecaprenyl diphospho-[N-acetyl-alpha-D-glucosaminyl-(1->4)]-N-acetyl-alpha-D-muramoyl-L-alanyl-D-glutamyl-meso-2,6-diaminopimeloyl-D-alanyl-D-alanine + UDP + H(+) [RHEA:31227]
  Location: Cell inner membrane; Peripheral membrane protein; Cytoplasmic side
  Evidence for the pathway: by sequence model
